Candidate Homo sapiens genes, from OCR of the figure and alias matching: TIRAP, TRAF6, TLR4, MYD88, TAB2, TAB3, IRF3, IRF7, TRAF3
Candidate Mus musculus genes, from OCR of the figure and alias matching: Tirap, Traf6, Tlr4, Myd88, Tab2, Tab3, Irf3, Irf7, Ifna, Traf3

Caption: TLR4 binds to ligands and activates downstream pathways in both MyD88-dependent and MyD88-independent pathways. TLR4-MD2 recruits TIRAP and MyD88 and then signals to IRAKs. Then recruit TRAF-6, which with Ubc13 and Uev1A initiate the complex consisting of TAK1, TAB1, and TAB2/3 activation. The complexes of IKK-α, IKK-β, and IKK-γ are activated, promoting NF-κB entry into the nucleus and leading to the release of proinflammatory factors, such as TNF-α, IL-1β, and IL-6. In addition, MAPKs are activated, and MAPKs-induced p38, ERK and JNK lead to AP-1 nuclear translocation. SOCS1 inhibits the TLR4 signaling pathway by affecting NF-κB, MAPK activity, and p65 phosphorylation. TLR4-MD2 leads to endosome formation, resulting in TRAM translocation into the cytoplasm and activation of the TRIF-dependent signaling pathway. TRIF activates TRAF3 and the TBK1/IKKi complex, leading to phosphorylation of the interferon regulatory factors IRF3 and IRF7, which induce type I IFN gene expressions, such as IFNα and IFNβ. Besides, TRIF interacts with RIP1, which activates the TAK1 complex and NF-κB (this figure is made using the Figdraw).
Paper: Toll-Like Receptor 4: A Promising Therapeutic Target for Alzheimer's Disease. Linyu Wu, et al. Mediators Inflamm. 2022;2022:7924199. PMC9420645, F1
Pathway figure: Toll-Like Receptor 4: A Promising Therapeutic Target for Alzheimer's Disease
